A pathway in Homo sapiens.

Interactions:
- (MIR33A, MIR33B) -| ABCA1
- Acetyl CoA -> Fatty Acids
- Acetyl CoA -> Isoprenoids
- Fatty Acids -> PPARG
- Fatty Acids -> PPARD
- Fatty Acids -> PPARA
- Fatty Acids -> DIET
- PPARG -> (ABCA1, CYP4B1) (dashed line)
- PPARD -> ABCA1 (dashed line)
- PPARA -> (CYP4A11, ABCB4, ABCD2, ABCD3) (dashed line)
- DIET -> 1,25-Dihydroxy-Vitamins D3
- 1,25-Dihydroxy-Vitamins D3 -> VDR
- VDR -> (CYP2C9, CYP3A4, CYP2B6, CYP24A1) (dashed line)
- Isoprenoids -> Lanosterol
- Lanosterol -> 7-DehydroCholesterol
- 7-DehydroCholesterol -> 1,25-Dihydroxy-Vitamins D3 (catalysed by CYP27B1)
- 7-DehydroCholesterol -> Cholesterol
- Cholesterol -> Bile Acids (catalysed by CYP7A1)
- Cholesterol -> Oxysterol
- Cholesterol -> Steroids
- Bile Acids -> NR1H4
- NR1H4 -> (ABCB11, CYP8B1, CYP7A1) (dashed line)
- Oxysterol -> NR1H3
- NR1H3 -> (ABCG5, ABCG1, CYP7A1, ABCA1, abcg6) (dashed line)
- Steroids -> NR1I3
- Steroids -> NR1I2
- NR1I3 -> (CYP3A4, CYP1A2, ABCC3, CYP2B6, CYP2E1, CYP2C9) (dashed line)
- NR1I2 -> (ABCC2, CYP3A4, ABCB1a, ABCB1, CYP2C9) (dashed line)
- DIET -> Retinoic acid
- DIET -> Cholesterol
- DIET -> Xenobiotics
- Retinoic acid -> RARG
- Retinoic acid -> RARA
- Retinoic acid -> RARB
- RARG -> CYP26A1 (dashed line)
- RARA -> CYP26A1 (dashed line)
- RARB -> CYP26A1 (dashed line)
- Xenobiotics -> NR1I3
- Xenobiotics -> NR1I2
- (MIR33B, MIR33A) -| ABCA1
- (MIR33A, MIR33B) -| ABCB1

Genes and proteins (35): ABCA1, CYP3A4, PPARA, ABCC2, PPARG, NR1I2, ABCB11, RARA, CYP8B1, CYP1A2, ABCG5, ABCG1, MIR33B, MIR33A, CYP2C9, CYP26A1, NR1I3, VDR, ABCC3, CYP4A11, CYP2B6, CYP7A1, RARB, CYP27B1, RARG, CYP4B1, ABCB4, CYP24A1, NR1H3, NR1H4, CYP2E1, ABCD2, PPARD, ABCD3, ABCB1

Metabolites: Xenobiotics, Fatty Acids, Steroids, Cholesterol, 7-DehydroCholesterol, 1,25-Dihydroxy-Vitamins D3, Bile Acids, Retinoic acid, Acetyl CoA, Lanosterol, Oxysterol, Isoprenoids

Pathway name: Nuclear receptors in lipid metabolism and toxicity
Organism: Homo sapiens. WikiPathways WP299.
Classified as: lipid metabolic pathway

Nuclear receptors are transcription factors that are activated upon binding to its ligands. Initially, they had been classified as classic endocrine nuclear hormone receptors and orphan receptors. However, further studies have led to the identification of lipid ligands for some of these adopted orphan receptors, which are responsible for lipid metabolism, storage or elimination. One of the characteristics of these receptors is that they act by forming heterodimers with retinoid X receptor (RXR). The receptors include peroxisome proliferators-Activated receptors (PPARs) for fatty acids, liver X receptor (LCR) for oxysterols, Farnesoid X receptors (FXR) for bile acids and steroid xenobiotic receptor/X receptor (SXR/PXR or Nsil2) for xenobiotics. Other orphan receptors also require RXR for its functions are vitamin D receptor (VDR) for vitamin D and retinoic acid receptor (RAR) for retinoid acids, although these receptors are not involved in lipid metabolism. Upon binding to various ligands, three classes of proteins are synthesized including lipid binding proteins, the ATP-binding cassette (ABC) transporters and cytochrome P450 member proteins which catalyzes lipid anabolism, metabolism and elimination.
In addition to lipid metabolism, some members of the cytochrome P450 family genes are responsible for activation of procarcinogens, detoxification of environmental toxins and metabolism of drugs and xenobiotics. In particular, CAR, Nsil2 and recently identified VDR are important in up-regulation of these cytochromes. Of all the human cytochrome P450 genes, only a few CYP1A2, CYP2C9, CYP2C19, CYP2D6, CYP2E1 and CYP3A4 account for most toxicity effects, specifically CYP3A is responsible for clearing approximately half of the clinically prescribed drugs. For instance, acetaminophen, one of the most commonly used drug, is toxic in high doses due to the activation of CAR and the drugs subsequent conversion to acetyl-p-benzoquinone imine (NAPQI) by CYP1A2, CYP2E1 and CYP3A. 

Proteins on this pathway have targeted assays available via the CPTAC Assay Portal

Notes on components:
- NR1H4: Farnesoid X-activated receptor